Organism: Escherichia coli K-12 MG1655
Source: RegulonDB 14.5
Regulator type: transcription factor
Targets: 16 genes (12 activated, 4 repressed, 0 both)
Sequences: binding site in capitals, flanks in lower case

Regulated transcription units and genes:
- malEFGH (promoter malEp, sigma70): malE, maltose ABC transporter periplasmic binding protein; malF, maltose ABC transporter membrane subunit MalF; malG, maltose ABC transporter membrane subunit MalG; malH, small regulatory RNA MalH
    repressor when phosphorylated, site cgtttaggtgTTTTCACGAGCACTTCACcaacaaggac at 18.5 from the transcription start; weak evidence (automated inference based on similarity to consensus sequences; gene expression analysis). PMID 11350954
- talA (promoter talAp): talA, transaldolase A
    activator when phosphorylated, site ttggttgttcCTTTCACGTAACGTTCACaaataaagtg at -211.5 from the transcription start; weak evidence (automated inference based on similarity to consensus sequences; gene expression analysis). PMID 11350954
- ackA-pta: ackA, acetate kinase; pta, phosphate acetyltransferase
    activator when phosphorylated; weak evidence (automated inference based on similarity to consensus sequences; gene expression analysis). PMID 11350954
- nudF-yqiB-cpdA-yqiA-parE: nudF, ADP-sugar pyrophosphatase; yqiB, DUF1249 domain-containing protein YqiB; cpdA, cAMP phosphodiesterase; yqiA, esterase YqiA; parE, DNA topoisomerase IV subunit B
    activator when phosphorylated; weak evidence (automated inference based on similarity to consensus sequences; gene expression analysis). PMID 11350954
- cbrA: cbrA, colicin M resistance protein
    activator when phosphorylated; weak evidence (automated inference based on similarity to consensus sequences; gene expression analysis). PMID 11350954
- cbrB: cbrB, putative inner membrane protein
    activator when phosphorylated; weak evidence (a person inferred or reviewed a computer inference of sequence function based on similarity to a consensus sequence.; gene expression analysis). PMID 11350954
- recG: recG, ATP-dependent DNA helicase RecG
    activator when phosphorylated; weak evidence (automated inference based on similarity to consensus sequences; gene expression analysis). PMID 11350954
- creD (promoter creDp): creD, putative inner membrane protein CreD
    activator when phosphorylated, site cctcgcttcgACTTCACCGTCACTTCACatagcttcaa at -52.5 from the transcription start; strong evidence (automated inference based on similarity to consensus sequences; binding of purified proteins; gene expression analysis). PMID 11350954, 18375564

Regulon: CreB regulon
CreB "Carbon source responsive response regulator," is a DNA-binding transcriptional dual regulator and belongs to the CreBC two-component system (TCS) , which controls genes involved in acetate and ribose metabolism, in the maltose regulon , in the pentose phosphate pathway , and genes which repair DNA damage associated with the replication fork . CreBC regulates the expression of cre regulon genes in response to a switch from complex to minimal medium .
Encoded by: creB
Also called: CreB; YjjE; CreB response regulator
Active forms: DNA-binding transcriptional regulator CreB-phosphorylated
